hsa-miR-3147
Homo sapiens, miRTarBase

Content: experimentally tested microRNA to target interactions; genes are those of the organism named

Weak evidence from HITS-CLIP, PMID 19536157 (3):
- DAO (D-amino acid oxidase)
- FZD2 (frizzled class receptor 2)
- ST8SIA3 (ST8 alpha-N-acetyl-neuraminide alpha-2,8-sialyltransferase 3)

Weak evidence from HITS-CLIP, PMID 23313552 (5):
B4GALT7, BRI3BP, MICA, ATP6AP1, NSD1

Weak evidence from HITS-CLIP, PMID 23824327 (6):
- BZW1 (basic leucine zipper and W2 domains 1)
- CYP2W1 (cytochrome P450 family 2 subfamily W member 1)
- DNAJC6 (DnaJ heat shock protein family (Hsp40) member C6)
- SAMD9L (sterile alpha motif domain containing 9 like)
- SHE (Src homology 2 domain containing E)
- SULF2 (sulfatase 2)

Weak evidence from HITS-CLIP, PMID 27418678 (2):
- PDE3A (phosphodiesterase 3A)
- ZNF257 (zinc finger protein 257)

Weak evidence from PAR-CLIP, PMID 20371350 (1):
CACNA1C

Weak evidence from PAR-CLIP, PMID 21572407 (3):
HOXD13, LCOR, EMB

Weak evidence from PAR-CLIP, PMID 22012620 (5):
CCDC117 LDHD FRK SLC12A7 HNRNPD

Weak evidence from PAR-CLIP, PMID 22100165 (1):
CTIF

Weak evidence from PAR-CLIP, PMID 23446348 (16):
LMTK2, GPX1, IVD, DNAJC8, KCTD21, MINDY2, CDKN1B, RAB9A, PRPF4, CACYBP, ZFP14, SLC16A13, HOXC8, HYCC2, H1-4, COX19

Weak evidence from PAR-CLIP, PMID 23592263 (10):
- KMT2D (lysine methyltransferase 2D)
- MCFD2 (multiple coagulation factor deficiency 2, ER cargo receptor complex subunit)
- NAA50 (N-alpha-acetyltransferase 50, NatE catalytic subunit)
- PPP6R1 (protein phosphatase 6 regulatory subunit 1)
- RHOXF2B (Rhox homeobox family member 2B)
- SGPL1 (sphingosine-1-phosphate lyase 1)
- SIX5 (SIX homeobox 5)
- SLC36A1 (solute carrier family 36 member 1)
- STAU1 (staufen double-stranded RNA binding protein 1)
- STS (steroid sulfatase)

Weak evidence from PAR-CLIP, PMID 24398324 (2):
KIF5B EEF2

Weak evidence from PAR-CLIP, PMID 26701625 (7):
BAP1, CCND1, FBRS, GPR61, NACC1, RAB2A, SKI

Weak evidence from PAR-CLIP, PMID 27292025 (1):
XKR4
